Curated chemical-gene interactions, Comparative Toxicogenomics Database
Organism: Rattus norvegicus

The compound analog results in increased expression of protein:
- Hmox1, Nfe2l2 (PMID 23298159)

The compound analog results in increased phosphorylation of protein:
- Mapk1, Mapk3 (PMID 23298159)

Effects on cell and tissue processes:
- the compound analog inhibits the reaction [Hydrogen Peroxide results in decreased cell population proliferation], in PC12 Cells (PMID 23298159)
- the compound analog inhibits the reaction [Hydrogen Peroxide results in increased reactive oxygen species metabolic process], in PC12 Cells (PMID 23298159)

Compound: Imines (MeSH D007097)
